Category: TF Binding: TF co-factor binding;TF Gene Candidate;Transactivation
Organism: Homo sapiens
Source: Lambert2018, tfcat annot

Members (6):
BARHL1, GLIS2, HEY1, MED15, THRAP3, TSC22D1